Organism: Homo sapiens

Regulation collected from pathway and interaction resources:
- AR (Androgen receptor) regulates transcription of [this gene product] [HTRIdb; PMID 20610535]
- NR1I2 (Nuclear receptor subfamily 1 group I member 2) induces transcription of [this gene product] [HTRI, HTRIdb, DoRothEA confidence D; PMID 19129222]
- Binding partners, no direction known: POLR3H [HINT, HPRD; PMID 33335104, 33558764, 33558766, 33674783, 33961781, 34675218, 35271311, 37165065, 12391170]

Intercellular roles and location: intracellular, plasma membrane, transmembrane

Target: CRCP
Identifier: O75575
Protein name: DNA-directed RNA polymerase III subunit RPC9